A compound

Properties
- Formula: C14H17NO2
- Exact mass: 231.1259
- Mol weight: 231.29

This compound is Indeloxazine.
KEGG compound C10918

Comment
- Same as: D08077

Cross-references
- CAS: 60929-23-9
- PubChem: 13101
- ChEBI: 5894
- J-GLOBAL: J23.658F
